Complex: HDAC6-RAD23B complex
Species: Homo sapiens
Database: CORUM
Description: HR23B functions in at least two pathways; nucleotide excision repair (NER) and protein targeting to the proteasome. The interaction of HDAC6 with HR23B/RAD23B (a biomarker for response to HDAC inhibitors) downregulates HR23B and thereby reduces the level of ubiquitinated substrates targeted to the proteasome, ultimately desensitising cells to apoptosis. The ability of HDAC6 to downregulate HR23B occurs independently of its deacetylase activity. HDAC inhibitors like vorinostat and romidepsin cause apoptosis in cells expressing high levels of HR23B, whereas in cells with low level expression, HDAC inhibitor treatment is frequently associated with autophagy (PMID: 23703321).
Synonyms: HDAC6-HR23B complex
Functions: nucleotide-excision repair; protein targeting; histone deacetylase binding
Drugs: Histone deacetylase inhibitors (HDAC inhibitors) are used to treat malignancies such as cutaneous T cell lymphoma and peripheral T cell lymphoma. Four drugs are approved by the US Food and Drug Administration, namely vorinostat, romidepsin, panobinostat and belinostat (PMID: 27511598). HDAC inhibitors (HDACi) can alter gene expression patterns and can lead to cell-cycle arrest and apoptosis in neoplastic cells. The effects of HDAC6 inhibitors depend on RAD23B expression levels. HDAC inhibitor effects on chromatin remodeling. Histone acetylation levels rise overall as a result of HDAC inhibition, and chromatin adopts a more open, relaxed shape that encourages transcriptional activation (PMID: 37560925).
Cell line: human bone osteosarcoma epithelial cells
Purification: coimmunoprecipitation; mass spectrometry studies of complexes
Reference: PMID 23703321

Subunits (2):
- RAD23B (RAD23 nucleotide excision repair protein B): UV excision repair protein RAD23 homolog B
- HDAC6 (histone deacetylase 6): Histone deacetylase 6
